MTMR2 (Phosphatidylinositol-3,5-bisphosphate 3-phosphatase MTMR2, Q13614), Homo sapiens
============================================================

Lipid metabolism enzyme curated in SwissLipids (SLP:000001135). Curated reactions: 2.

- H2O + 1,2-dioctanoyl-sn-glycero-3-phospho-1D-myo-inositol-3-phosphate => 1,2-dioctanoyl-sn-glycero-3-phospho-1D-myo-inositol + phosphate [RHEA:42329]
- 1,2-dioctanoyl-sn-glycero-3-phospho-1D-myo-inositol-3,5-bisphosphate + H2O => phosphate + 1,2-dioctanoyl-sn-glycero-3-phospho-1D-myo-inositol-5-phosphate [RHEA:45633]